WASHC2A (Homo sapiens): relations recorded in Comparative Toxicogenomics Database

WASHC2A is affected by 17beta-estradiol [PMID 20660070]; Bisphenol B [PMID 34186270]; FR900359 [PMID 37730182]; acrolein [PMID 32699268]; acrylamide [PMID 32763439]; aflatoxin B1 [PMID 27153756]; alpha-pinene [PMID 32699268]; bisphenol A [PMID 34186270]; cisplatin [PMID 27392435]; ivermectin [PMID 32959892]; ozone [PMID 32699268]; potassium dichromate [PMID 23718831]; progesterone [PMID 20660070]; sodium arsenite [PMID 30528433]; sunitinib [PMID 31533062]; volatile organic compound [PMID 32699268].